Proposed general biosynthetic pathway of plant phenylpropanoid, polyphenol, alkaloid, and terpenoid
Application and Progress of Genomics in Deciphering the Genetic Regulation Mechanisms of Plant Secondary Metabolites. Chong Liu, et al. Plants (Basel). 2025 May;14(9). PMC12073800, F1

Proposed general biosynthetic pathway of plant phenylpropanoid, polyphenol, alkaloid, and terpenoid. MVA: mevalonic acid; MEP: methylerythritol phosphate

Automatic matches of the figure's words to Homo sapiens gene names (unchecked): CTSL, NLN, ADAM11, CCL22, IDS, FDPS, PAM, LRIT1, SHCBP1, DHPS, PIEZO1, TALDO1, LRSAM1, CS, LYST
